2'-deoxyguanosine + H2O + H(+) = 2'-deoxyxanthosine + NH4(+)
Rhea reaction RHEA:76527

Left side:
- 2'-deoxyguanosine: CHEBI:17172; formula C10H13N5O4, charge 0; SMILES Nc1nc2c(ncn2[C@H]2C[C@H](O)[C@@H](CO)O2)c(=O)[nH]1
- H2O [water]: CHEBI:15377; formula H2O, charge 0; SMILES O
- H(+) [hydron]: CHEBI:15378; formula H, charge 1; SMILES [H+]
Right side:
- 2'-deoxyxanthosine: CHEBI:194503; formula C10H12N4O5, charge 0; SMILES O=c1[nH]c(=O)c2ncn([C@H]3C[C@H](O)[C@@H](CO)O3)c2[nH]1
- NH4(+) [ammonium]: CHEBI:28938; formula H4N, charge 1; SMILES [NH4+]
Reaction SMILES (left to right): NC1=NC2=C(N=CN2[C@H]2C[C@H](O)[C@@H](CO)O2)C(=O)N1.[H]O[H].[H+]>>O=C1NC(=O)C2=C(N1)N([C@H]1C[C@H](O)[C@@H](CO)O1)C=N2.[H][N+]([H])([H])[H]
Status: approved, chemically balanced.

Literature: PMID:24130159
